Data on one enzyme class from the literature (BRENDA)
Reaction: cis,cis-butadiene-1,2,4-tricarboxylate = 2-carboxy-2,5-dihydro-5-oxofuran-2-acetate

Ornston, L.N. Conversion of catechol and protocatechuate to beta-ketoadipate (Pseudomonas putida) (1970), Methods Enzymol., 17A, 529-549.
Organisms: Pseudomonas putida, Pseudomonas putida A.3.12. / ATCC 12633
Natural substrates and products: enzyme of the beta-ketoadipate pathway [Pseudomonas putida]
Substrates and products: 2-Carboxy-2,5-dihydro-5-oxofuran-2-acetate -> cis-Butadiene-1,2,4-tricarboxylate (i.e. beta-carboxy-cis,cis-muconate; product: i.e. gamma-carboxymuconolactone) [Pseudomonas putida]
Inhibitors (-): phosphate [Pseudomonas putida]
KM: 0.075 mM for 2-carboxy-2,5-dihydro-5-oxofuran-2-acetate [Pseudomonas putida]
Molecular weight: 190000 Da (gel filtration) [Pseudomonas putida]
pH optimum: 7 (around) [Pseudomonas putida]
Thermal stability: 60 °C (stable) [Pseudomonas putida]

Ornston, L.N. The conversion of catechol and protocatechuate to beta-ketoadipate by Pseudomonas putida (1966), J. Biol. Chem., 241, 3787-3794.
Organisms: Pseudomonas putida, Pseudomonas putida A.312
Natural substrates and products: enzyme of the protocatechuate pathway [Pseudomonas putida, Pseudomonas putida A.312]
Substrates and products: 2-Carboxy-2,5-dihydro-5-oxofuran-2-acetate -> cis-Butadiene-1,2,4-tricarboxylate (i.e. beta-carboxy-cis,cis-muconate; product: i.e. gamma-carboxymuconolactone) [Pseudomonas putida, Pseudomonas putida A.312]
Inhibitors (-): CoCl2 [Pseudomonas putida]; CuCl2 [Pseudomonas putida]; NiCl2 [Pseudomonas putida]
KM: 0.075 mM for 2-carboxy-2,5-dihydro-5-oxofuran-2-acetate [Pseudomonas putida]
Molecular weight: 190000 Da (gel filtration) [Pseudomonas putida]
pH optimum: 6-7 [Pseudomonas putida]
pH range: 5.5-9 (pH 5.5: about 70% of maximal activity, pH 9.0: about 25% of maximal activity) [Pseudomonas putida]

Thatcher, D.R.; Cain, R.B. The purification and physical properties of 3-carboxy-cis-cis-muconate cycloisomerase (1972), Biochem. J., 127, 32P-33P.
Organisms: Aspergillus niger
Substrates and products: 2-Carboxy-2,5-dihydro-5-oxofuran-2-acetate -> cis-Butadiene-1,2,4-tricarboxylate (i.e. beta-carboxy-cis,cis-muconate; product: i.e. gamma-carboxymuconolactone)
Subunits: octamer (8 * 23000-25000, SDS-PAGE, equilibrium sedimentation of enzyme treated with 5 M guanidine-HCl and 0.01% v/v 2-mercaptoethanol)
Molecular weight: 191000 Da (high-speed equilibrium sedimentation)

Thatcher, D.R.; Cain, R.B. The kinetic properties of 3-carboxy-cis-cis-muconate cycloisomerase (1972), Biochem. J., 127, 33P-34P.
Organisms: Aspergillus niger
Substrates and products: 2-Carboxy-2,5-dihydro-5-oxofuran-2-acetate -> cis-Butadiene-1,2,4-tricarboxylate (i.e. beta-carboxy-cis,cis-muconate; product: i.e. gamma-carboxymuconolactone)
Inhibitors (-): Dicarboxylic acids (saturated dicarboxylic acids with the exception of oxalate, are less inhibitory as the molecular weight increases. Compounds with two cis-carboxyl groups are much more inhibitory than the corresponding trans-isomers); Tricarboxylic acids
KM: 0.052 mM for 2-carboxy-2,5-dihydro-5-oxofuran-2-acetate

Willetts, A.J.; Cain, R.B. Microbial metabolism of alkylbenzene sulphonates (1972), Biochem. J., 129, 389-402.
Organisms: Bacillus sp. (in: Bacteria)
Natural substrates and products: enzyme is involved in aromatic ring fission
Substrates and products: 2-Carboxy-2,5-dihydro-5-oxofuran-2-acetate -> cis-Butadiene-1,2,4-tricarboxylate (i.e. beta-carboxy-cis,cis-muconate; product: i.e. gamma-carboxymuconolactone)
KM: 0.16 mM for 2-carboxy-2,5-dihydro-5-oxofuran-2-acetate
pH optimum: 7.7

Patel, R.N.; Meagher, R.B.; Ornston, L.N. Relationship among enzymes of the beta-ketoadipate pathway. II. Properties of crystalline beta-carboxy-cis,cis-muconate-lactonizing enzyme (1973), Biochemistry, 12, 3531-3537.
Organisms: Pseudomonas putida
Natural substrates and products: enzyme of the beta-ketoadipate pathway
Substrates and products: 2-Carboxy-2,5-dihydro-5-oxofuran-2-acetate -> cis-Butadiene-1,2,4-tricarboxylate (i.e. beta-carboxy-cis,cis-muconate; product: i.e. gamma-carboxymuconolactone)
Specific activity: 800 µmol/min/mg
Subunits: x * 40000, SDS-PAGE
Molecular weight: 40000 Da (x * 40000, SDS-PAGE); 190000 Da (gel filtration)

Parke, D.; Ornston, L.N. Enzymes of the beta-ketoadipate pathway are inducible in Rhizobium and Agrobacterium spp. and constitutive in Bradyrhizobium spp. (1986), J. Bacteriol., 165, 288-292.
Organisms: Agrobacterium rhizogenes, Agrobacterium tumefaciens, Bradyrhizobium sp., Rhizobium leguminosarum, Sinorhizobium fredii, Sinorhizobium meliloti
Natural substrates and products: inducible enzyme [Sinorhizobium meliloti, Agrobacterium rhizogenes, Agrobacterium tumefaciens, Sinorhizobium fredii, Rhizobium leguminosarum]; constitutive enzyme [Bradyrhizobium sp.]; enzyme of the protocatechuate branch of the beta-ketoadipate pathway [Sinorhizobium meliloti, Agrobacterium rhizogenes, Agrobacterium tumefaciens, Sinorhizobium fredii, Rhizobium leguminosarum, Bradyrhizobium sp.]
Substrates and products: 2-Carboxy-2,5-dihydro-5-oxofuran-2-acetate -> cis-Butadiene-1,2,4-tricarboxylate (i.e. beta-carboxy-cis,cis-muconate; product: i.e. gamma-carboxymuconolactone) [Sinorhizobium meliloti, Agrobacterium rhizogenes, Agrobacterium tumefaciens, Sinorhizobium fredii, Rhizobium leguminosarum, Bradyrhizobium sp.]

Doten, R.C.; Ngai, K.L.; Mitchell, D.J.; Ornston, L.N. Cloning and genetic organization of the pca gene cluster from Acinetobacter calcoaceticus (1987), J. Bacteriol., 169, 3168-3174.
Organisms: Acinetobacter calcoaceticus
Substrates and products: 2-Carboxy-2,5-dihydro-5-oxofuran-2-acetate -> cis-Butadiene-1,2,4-tricarboxylate (i.e. beta-carboxy-cis,cis-muconate; product: i.e. gamma-carboxymuconolactone)
Cloning: cloning and genetic organization of the pca gene cluster

Chari, R.V.J.; Whitman, C.P.; Kozarich, J.W.; Ngai, K.L.; Ornston, L.N. Absolute stereochemical course of the 3-carboxymuconate cycloisomerase from Pseudomonas putida and Acinetobacter calcoaceticus: analysis and implications (1987), J. Am. Chem. Soc., 109, 5514-5519.
Organisms: Acinetobacter calcoaceticus, Pseudomonas putida
Reaction and mechanism: cis,cis-butadiene-1,2,4-tricarboxylate = 2-carboxy-2,5-dihydro-5-oxofuran-2-acetate (lactonization proceeds by an anti-addition) [Pseudomonas putida, Acinetobacter calcoaceticus]
Substrates and products: 2-Carboxy-2,5-dihydro-5-oxofuran-2-acetate -> cis-Butadiene-1,2,4-tricarboxylate (i.e. beta-carboxy-cis,cis-muconate; product: (4R,5R)-4-carboxymuconate) [Pseudomonas putida, Acinetobacter calcoaceticus]; 2-Carboxy-2,5-dihydro-5-oxofuran-2-acetate -> cis-Butadiene-1,2,4-tricarboxylate (i.e. beta-carboxy-cis,cis-muconate; product: i.e. gamma-carboxymuconolactone) [Pseudomonas putida, Acinetobacter calcoaceticus]

Wong, C.M.; Dilworth, M.J.; Glenn, A.R. Evidence for two uptake systems in Rhizobium leguminosarum for hydroxy-aromatic compounds metabolized by the 3-oxoadipate pathway (1991), Arch. Microbiol., 156, 385-391.
Organisms: Rhizobium leguminosarum
Substrates and products: 2-Carboxy-2,5-dihydro-5-oxofuran-2-acetate -> cis-Butadiene-1,2,4-tricarboxylate (i.e. beta-carboxy-cis,cis-muconate; product: i.e. gamma-carboxymuconolactone)

Glumoff, T.; Helin, S.; Mazur, P.; Kozarich, J.W.; Goldman, A. Crystallization and preliminary crystallographic analysis of 3-carboxy-cis,cis-muconate lactonizing enzyme from Neurospora crassa (1996), Acta Crystallogr. Sect. D, 52, 221-223.
Organisms: Neurospora crassa
Substrates and products: 2-Carboxy-2,5-dihydro-5-oxofuran-2-acetate -> cis-Butadiene-1,2,4-tricarboxylate (i.e. beta-carboxy-cis,cis-muconate; product: i.e. gamma-carboxymuconolactone)

Hasson, M.S.; Schlichting, I.; McGowen, M.M.; Woolridge, E.M.; Kozarich, J.W.; Petsko, G.A.; Ringe, D. Characterization of two crystal forms of 3-carboxy-cis,cis-muconate lactonizing enzyme from Pseudomonas putida (1997), Acta Crystallogr. Sect. D, 53, 352-353.
Organisms: Pseudomonas putida
Substrates and products: 2-Carboxy-2,5-dihydro-5-oxofuran-2-acetate -> cis-Butadiene-1,2,4-tricarboxylate (i.e. beta-carboxy-cis,cis-muconate; product: i.e. gamma-carboxymuconolactone)
Crystal structure: characterization of two crystal forms

Lorite, M.J.; Sanjuan, J.; Velasco, L.; Olivares, J.; Bedmar, E.J. Characterization of Bradyrhizobium japonicum pcaBDC genes involved in 4-hydroxybenzoate degradation (1998), Biochim. Biophys. Acta, 1397, 257-261.
Organisms: Bradyrhizobium japonicum
Substrates and products: 2-Carboxy-2,5-dihydro-5-oxofuran-2-acetate -> cis-Butadiene-1,2,4-tricarboxylate (i.e. beta-carboxy-cis,cis-muconate; product: i.e. gamma-carboxymuconolactone)

Eulberg, D.; Lakner, S.; Golovleva, L.A.; Schlömann, M. Characterization of a protocatechuate catabolic gene cluster from Rhodococcus opacus 1CP: evidence for a merged enzyme with 4-carboxymuconolactone-decarboxylating and 3-oxoadipate enol-lactone-hydrolyzing activity (1998), J. Bacteriol., 180, 1072-1081.
Organisms: Rhodococcus opacus, Rhodococcus opacus 1CP
Natural substrates and products: enzyme of the protocatechuate branch of the beta-ketoadipate pathway [Rhodococcus opacus, Rhodococcus opacus 1CP]
Substrates and products: 2-Carboxy-2,5-dihydro-5-oxofuran-2-acetate -> cis-Butadiene-1,2,4-tricarboxylate (i.e. beta-carboxy-cis,cis-muconate; product: i.e. gamma-carboxymuconolactone) [Rhodococcus opacus, Rhodococcus opacus 1CP]

Merckel, M.C.; Kajander, T.; Deacon, A.M.; Thompson, A.; Grossmann, J.G.; Kalkkinen, N.; Goldman, A. 3-Carboxy-cis,cis-muconate lactonizing enzyme from Neurospora crassa: MAD phasing with 80 selenomethionines (2002), Acta Crystallogr. Sect. D, D58, 727-734.
Organisms: Neurospora crassa
Crystal structure: ammonium sulfate precipitation, Semet protein, determination of structure at 3.0 A resolution
Cloning: expression in Escherichia coli

Kajander, T.; Merckel, M.C.; Thompson, A.; Deacon, A.M.; Mazur, P.; Kozarich, J.W.; Goldman, A. The structure of Neurospora crassa 3-carboxy-cis,cis-muconate lactonizing enzyme, a beta propeller cycloisomerase (2002), Structure, 10, 483-492.
Organisms: Neurospora crassa
Crystal structure: SeMet protein, X-ray structure at 2.5 A is a seven-bladed beta propeller

Yang, J.; Wang, Y.; Woolridge, E.M.; Arora, V.; Petsko, G.A.; Kozarich, J.W.; Ringe, D. Crystal structure of 3-carboxy-cis,cis-muconate lactonizing enzyme from Pseudomonas putida, a fumarase class II type cycloisomerase: Enzyme Evolution in Parallel Pathways (2004), Biochemistry, 43, 10424-10434.
Organisms: Pseudomonas putida
Substrates and products: 3-carboxy-cis,cis-muconate <=> 4-carboxy-(S)-muconolactone; adenylosuccinate is not a substrate
Metals and ions: requires no metal cofactor for catalytic activity
Subunits: homotetramer (x-ray crystallography); tetramer
Crystal structure: hanging drop vapour diffusion method with 12-18% PEG8000, 5 mM dithiothreitol, and 40 mM sodium phosphate (pH 7.3); hanging-drop vapor-diffusion method, 2.6 A resolution, symmetric of hexagonal space group P6(5) with unit cell parameters: a = b = 231.52 A, c = 78.46 A, alpha = beta = 90°, gamma = 120°. There are four PpCMLE molecules, forming a homotetramer, in the asymmetric unit
Cloning: expressed in Escherichia coli strain N4830
Purification: DEAE-Sepharcel column chromatography

Halak, S.; Lehtioe, L.; Basta, T.; Buerger, S.; Contzen, M.; Stolz, A.; Goldman, A. Structure and function of the 3-carboxy-cis,cis-muconate lactonizing enzyme from the protocatechuate degradative pathway of Agrobacterium radiobacter S2 (2006), FEBS J., 273, 5169-5182.
Organisms: Agrobacterium tumefaciens, Agrobacterium tumefaciens S2
Reaction and mechanism: cis,cis-butadiene-1,2,4-tricarboxylate = 2-carboxy-2,5-dihydro-5-oxofuran-2-acetate (activation of the carboxylic nucleophile by a hydrophobic environment is not required for lactonization) [Agrobacterium tumefaciens]
Substrates and products: 2-carboxy-2,5-dihydro-5-oxofuran-2-acetate -> cis,cis-butadiene-1,2,4-tricarboxylate [Agrobacterium tumefaciens, Agrobacterium tumefaciens S2]; 3-sulfomuconate -> 4-sulfomuconolactone + H2O [Agrobacterium tumefaciens, Agrobacterium tumefaciens S2]; no substrate: 3-sulfomuconate [Agrobacterium tumefaciens]
Inhibitors (-): citrate (noncompetitive, localization of binding pocket on the enzyme outside the active site) [Agrobacterium tumefaciens]; isocitrate (noncompetitive, localization of binding pocket on the enzyme outside the active site) [Agrobacterium tumefaciens]
Ki: 7.4 mM for isocitrate [Agrobacterium tumefaciens]; 18 mM for citrate [Agrobacterium tumefaciens]
KM: 0.32 mM for 2-carboxy-2,5-dihydro-5-oxofuran-2-acetate [Agrobacterium tumefaciens]; 11.3 mM for 3-sulfomuconate [Agrobacterium tumefaciens]
kcat: 1415 s-1 for 2-carboxy-2,5-dihydro-5-oxofuran-2-acetate [Agrobacterium tumefaciens]
Subunits: x * 37000, SDS-PAGE [Agrobacterium tumefaciens]
Molecular weight: 37000 Da (x * 37000, SDS-PAGE) [Agrobacterium tumefaciens]
pH optimum: 6-7 [Agrobacterium tumefaciens]
Storage: -20°C, 50 mM Tris/HCl, 100 mM NaCl, 0.5 mM dithiothreitol, completely stable [Agrobacterium tumefaciens]; 20°C, 50 mM Tris/HCl, 100 mM NaCl, 0.5 mM dithiothreitol, 50% loss of activity [Agrobacterium tumefaciens]; 4°C, 50 mM Tris/HCl, 100 mM NaCl, 0.5 mM dithiothreitol, 36 days, completely stable [Agrobacterium tumefaciens]
Crystal structure: recombinant enzyme at 2.2 A resolution. C-terminal domain present in all other members of fumarase II family is missing and enzyme contains an Arg residue as opposed to Trp in the active site. Activation of the carboxylic nucleophile by a hydrophobic environment is not required for lactonization [Agrobacterium tumefaciens]
Cloning: expression in Escherichia coli [Agrobacterium tumefaciens]
Purification: recombinant enzyme [Agrobacterium tumefaciens]

Halak, S.; Basta, T.; Buerger, S.; Contzen, M.; Stolz, A. Characterization of the genes encoding the 3-carboxy-cis,cis-muconate-lactonizing enzymes from the 4-sulfocatechol degradative pathways of Hydrogenophaga intermedia S1 and Agrobacterium radiobacter S2 (2006), Microbiology, 152, 3207-3216.
Organisms: Agrobacterium tumefaciens, Agrobacterium tumefaciens S2, Hydrogenophaga intermedia, Hydrogenophaga intermedia S1
Substrates and products: 2-carboxy-2,5-dihydro-5-oxofuran-2-acetate -> cis,cis-butadiene-1,2,4-tricarboxylate [Agrobacterium tumefaciens, Agrobacterium tumefaciens S2]; 2-carboxy-2,5-dihydro-5-oxofuran-2-acetate -> cis-cis-butadiene-1,2,4-tricarboxylate [Hydrogenophaga intermedia]; 3-sulfomuconate -> 4-sulfomuconolactone + H2O [Agrobacterium tumefaciens, Hydrogenophaga intermedia, Agrobacterium tumefaciens S2]
Inhibitors (-): enzyme shows significantly reduced activities in sodium/potassium phosphate/citrate buffers [Agrobacterium tumefaciens, Hydrogenophaga intermedia]
KM: 0.15 mM for 2-carboxy-2,5-dihydro-5-oxofuran-2-acetate (pH 8.0, 30°C) [Agrobacterium tumefaciens, Hydrogenophaga intermedia]; 7.1 mM for 3-sulfomuconate (pH 8.0, 30°C) [Hydrogenophaga intermedia]; 15.3 mM for 3-sulfomuconate (pH 8.0, 30°C) [Agrobacterium tumefaciens]
kcat: 0.92 s-1 for 2-carboxy-2,5-dihydro-5-oxofuran-2-acetate (pH 8.0, 30°C) [Agrobacterium tumefaciens]; 1.22 s-1 for 2-carboxy-2,5-dihydro-5-oxofuran-2-acetate (pH 8.0, 30°C) [Hydrogenophaga intermedia]; 20.9 s-1 for 3-sulfomuconate (pH 8.0, 30°C) [Agrobacterium tumefaciens]; 42.7 s-1 for 3-sulfomuconate (pH 8.0, 30°C) [Hydrogenophaga intermedia]
Specific activity: 0.5 µmol/min/mg (pH 8.0, 30°C) [Agrobacterium tumefaciens]; 0.67 µmol/min/mg (pH 8.0, 30°C) [Hydrogenophaga intermedia]
Subunits: x * 42000, SDS-PAGE [Agrobacterium tumefaciens, Hydrogenophaga intermedia]
Molecular weight: 42000 Da (x * 42000, SDS-PAGE) [Agrobacterium tumefaciens, Hydrogenophaga intermedia]
pH optimum: 8 [Agrobacterium tumefaciens, Hydrogenophaga intermedia]
pH range: 5.8 (Histidine/HCl buffer, 50% of maximum activity) [Agrobacterium tumefaciens, Hydrogenophaga intermedia]; 9 (Tris/HCl buffer, 50% of maximum activity) [Agrobacterium tumefaciens, Hydrogenophaga intermedia]
Cloning: expression as His-tagged protein in Escherichia coli [Agrobacterium tumefaciens, Hydrogenophaga intermedia]
Purification: recombinant protein [Agrobacterium tumefaciens, Hydrogenophaga intermedia]

Tarighi, S.; Wei, Q.; Camara, M.; Williams, P.; Fletcher, M.P.; Kajander, T.; Cornelis, P. The PA4204 gene encodes a periplasmic gluconolactonase (PpgL) which is important for fitness of Pseudomonas aeruginosa (2008), Microbiology, 154, 2979-2990.
Organisms: Pseudomonas aeruginosa
Substrates and products: (S)-5-oxo-2-tetrahydrofurancarboxylic acid -> L-alpha-hydroxyglutaric acid; 2-Carboxy-2,5-dihydro-5-oxofuran-2-acetate -> cis-Butadiene-1,2,4-tricarboxylate; D-glucono-D-lactone -> ?
Inhibitors (-): EDTA (the enzyme is partially sensitive to EDTA)
Localisation: periplasm
Molecular weight: 40000 Da (SDS-PAGE)
Cloning: expressed in Escherichia coli BL21(DE3) cells
Purification: His-Trap nickel affinity column chromatography

Michielse, C.B.; Reijnen, L.; Olivain, C.; Alabouvette, C.; Rep, M. Degradation of aromatic compounds through the alpha-ketoadipate pathway is required for pathogenicity of the tomato wilt pathogen Fusarium oxysporum f. sp. lycopersici (2012), Mol. Plant Pathol., 13, 1089-1100.
Organisms: Fusarium oxysporum
Function: malfunction (inactivation of CMLE does not affect superficial tomato root colonization, but does inhibit in planta growth, as well as growth and conidial germination in the presence of certain phenolic compounds); physiological function (CMLE is required for pathogenicity)

Enzyme: EC 5.5.1.2: 3-Carboxy-cis,cis-muconate cycloisomerase.
Class: Isomerases > Intramolecular lyases > Intramolecular lyases (only sub-subclass identified to date)
Synonyms: MLE, Isomerase, 3-carboxy-cis, cis-muconate cyclo-, beta-Carboxymuconate lactonizing enzyme, 3-Carboxymuconolactone hydrolase, beta-Carboxy-cis,cis-muconate lactonizing enzyme, 3-Carboxy-cis-cis-muconate cycloisomerase, 3-Carboxy-cis,cis-muconate lactonizing enzyme, CMLE, 3-carboxymuconate lactonizing enzyme, PpCMLE, PpgL, PA4204 protein, 2-chloromuconate cycloisomerase
BRENDA pathways: 4-hydroxymandelate degradation; aerobic toluene degradation
KEGG pathways: Aminobenzoate degradation; Benzoate degradation; Microbial metabolism in diverse environments
MetaCyc pathways: 4-sulfocatechol degradation; protocatechuate degradation II (ortho-cleavage pathway)
Wong 1991, Protein: biovar viciae, and biovar trifolii WUU95 and its 4-hydroxybenzoate transport mutant MNF9013
Merckel 2002, Names used: 3-Carboxy-cis,cis-muconate lactonizing enzyme
Kajander 2002, Names used: 3-Carboxy-cis,cis-muconate lactonizing enzyme; MLE
Yang 2004, Names used: 3-Carboxy-cis,cis-muconate lactonizing enzyme; 3-Carboxy-cis,cis-muconate lactonizing enzyme (belongs to the fumarase class II superfamily); CMLE; PpCMLE
Halak 2006a, Protein: pcaB1 (Q2HNZ1) [Agrobacterium tumefaciens, Agrobacterium tumefaciens S2]
Halak 2006b, Protein: pcaB2 (Q2HNY9) [Hydrogenophaga intermedia, Hydrogenophaga intermedia S1]
Tarighi 2008, Names used: 3-Carboxy-cis,cis-muconate lactonizing enzyme; CMLE; PA4204 protein; PpgL
Michielse 2012, Names used: 2-chloromuconate cycloisomerase; 3-Carboxy-cis,cis-muconate lactonizing enzyme; CMLE